PdxR3 regulon
Streptomyces scabiei 87.22, RegPrecise 3

Biological process: Pyridoxine/pyridoxal homeostasis
Regulator family: GntR/MocR
Regulator locus tag: SCAB_75881
Regulog: PdxR3 - Streptomycetaceae
Regulator type: Transcription factor
Size: 4 genes in 2 operons
Method: comparative genomics reconstruction; positions are relative to the first gene's start codon

Regulated operons:
- pdxR3. Site: TGGCCAATTCGGGGAAGGTGGACT at -30 (score 5.3). Genes: pdxR3 (SCAB_75881): Transcriptional regulator, GntR/MocR family.
- COG2364-COG0584-COG2270. Site: AGTCCACCTTCCCCGAATTGGCCA at -92 (score 5.3). Genes: COG2364 (SCAB_75871): Predicted membrane protein; COG0584 (SCAB_75861): Glycerophosphoryl diester phosphodiesterase (EC 3.1.4.46); COG2270 (SCAB_75851): Permeases of the major facilitator superfamily.
